OR11H1 (olfactory receptor, family 11, subfamily H, member 1)
Signalling relations curated in SPIKE. Organism: Homo sapiens.

- Member of: Olfactory receptors-F11 (family)